The Store-operated Ca2+ Entry-associated Regulatory Factor (SARAF) Family (TC 8.A.111)
============================================================

Transporter Classification Database family. Class 8: Accessory Factors Involved in Transport; subclass 8.A: Auxiliary transport proteins. 9 transport systems.

8.A.111.1.1  Store operated calcium entry (SOCE)-associated regulatory factor, SARAF, ia of 339 aas with 2 or 3 TMSs. Overexpression of SARAF in the heart prevents cardiac hypertrophy, probably through suppressing the upregulation of STIM1/Orai1 (Dai et al. 2018). TMEM66 attenuates neointimal hyperplasia after carotid artery injury by store operated calcium entry (SOCE) inactivation. It confers vascular protection against balloon injury (Yang et al. 2019). Regulating the activity of the SOCE response via SARAF activity may allow therapeutic strategies for triple-negative breast cancer (Saldías et al. 2023).
Example: SARAF of Homo sapiens
Protein: SARAF (Q96BY9) - Store-operated calcium entry-associated regulatory factor - Homo sapiens (Human) - 3 TMS - Endoplasmic reticulum membrane / Single-pass type I membrane protein
Structures: 6O2U, 6O2V, 6O2W

8.A.111.1.2  SARAF of 316 aas and 2 or 3 TMSs.
Example: SARAF of Caenorhabditis elegans
Protein: T06D8.9 (Q22254) - Uncharacterized protein - Caenorhabditis elegans - 3 TMS

8.A.111.1.3  DUF1183 domain-containing protein of 357 aas and 2 TMSs.
Example: SARAF homologue of Neurospora crassa
Protein: NCU07545 (Q7S303) - DUF1183 domain-containing protein - Neurospora crassa (strain ATCC 24698 / 74-OR23-1A / CBS 708.71 / DSM 1257 / FGSC 987) - 1 TMS

8.A.111.1.4  Uncharacterized protein of 299 aas and 3 TMSs.
Example: UP of Chondrus crispus (Carrageen Irish moss) (Polymorpha crispa)
Protein: CHC_T00005696001 (R7QJB5) - Uncharacterized protein - Chondrus crispus (Carrageen Irish moss) - 3 TMS

8.A.111.1.5  Uncharacterized protein of 253 aas and 2 or 3 TMSs.
Example: UP of Bifiguratus adelaidae
Protein: OZJ03069.1 - hypothetical protein BZG36_04612 - Bifiguratus adelaidae - 1 TMS

8.A.111.1.6  Uncharacterized protein of 765 aas and 2 or 3 TMSs
Example: UP of Tropilaelaps mercedesae
Protein: OQR69766.1 - expressed hypothetical protein - Tropilaelaps mercedesae - 1 TMS

8.A.111.1.7  Uncharacterized protein of 310 aas and 3 TMSs
Example: UP of Chara braunii
Protein: GBG82755.1 - hypothetical protein CBR_g36285 - Chara braunii - 3 TMS

8.A.111.1.8  Uncharacterized protein of 351 aas and 2 TMSs
Example: UP of Ectocarpus siliculosus
Protein: CBJ48530.1 - conserved unknown protein - Ectocarpus siliculosus - 1 TMS

8.A.111.1.9  Uncharacterized protein of 802 aas and 2 TMSs.
Example: UP of Crassostrea virginica
Protein: XP_022310796.1 - uncharacterized protein LOC111116096 - Crassostrea virginica